MNXR206409: reaction in the MetaNetX namespace

Reaction: hexadecanoyl-CoA (MNXM1106160) + acyl carrier protein (MNXM1563620) = Palmitoyl-ACP (n-C16:0ACP) (MNXM1564055) + CoA (MNXM727276)
Not balanced or not checked.
Compounds:
- hexadecanoyl-CoA (MNXM1106160; chebi:57379), C37H62N7O17P3S, charge -4, SMILES CCCCCCCCCCCCCCCC(=O)SCCNC(=O)CCNC(=O)[C@H](O)C(C)(C)COP(=O)([O-])OP(=O)([O-])OC[C@H]1O[C@@H](N2C=NC3=C2N=CN=C3N)[C@H](O)[C@@H]1OP(=O)([O-])[O-]
- acyl carrier protein (MNXM1563620; vmhM:ACP), H4S*, charge 0, SMILES [H]S[*]([H])([H])[H]
- Palmitoyl-ACP (n-C16:0ACP) (MNXM1564055; vmhM:palmACP), C16H31OS*, charge 0, SMILES [*]SC(=O)CCCCCCCCCCCCCCC
- CoA (MNXM727276; chebi:57287), C21H32N7O16P3S, charge -4, SMILES CC(C)(COP(=O)([O-])OP(=O)([O-])OC[C@H]1O[C@@H](N2C=NC3=C2N=CN=C3N)[C@H](O)[C@@H]1OP(=O)([O-])[O-])[C@@H](O)C(=O)NCCC(=O)NCCS

The same reaction in each source database:
- VMH PMTCOATA: Coenzyme A + Palmitoyl-ACP (n-C16:0ACP) => acyl carrier protein + Palmitoyl-CoA (n-C16:0CoA)
